TRPV3
Type: protein
Organism: Homo sapiens
Identifier: Q8NET8
Protein name: Transient receptor potential cation channel subfamily V member 3

Curated causal relations that act on it:
1. MAPK3 (Mitogen-activated protein kinase 3) up-regulates the activity of TRPV3 by phosphorylation at Thr264 (EGFYFGEtPLALAAC).
  Evidence (PMID 29084846; Homo sapiens, HaCaT cell; done): We observed that ERK-mediated phosphorylation of TRPV3 alters its responsiveness to repeated chemical stimuli. Among several putative ERK phosphorylation sites, we identified threonine 264 in the N-terminal ankyrin repeat domain as the most critical site for the ERK-dependent modulation of TRPV3 channel activity. Of note, Thr264 is in close vicinity to a structurally and functionally important TRPV3 region comprising an atypical finger 3 and oxygen-dependent hydroxylation site. In summary, our findings indicate that Thr264 in TRPV3 is a key ERK phosphorylation site mediating EGFR-induced sensitization of the channel to stimulate signaling pathways involved in regulating skin homeostasis.